Pyruvate kinase (gene PKLR, UniProt Q1JPG7, BMDBP00465)

Organism: Bos taurus
Type: enzyme
General function: Carbohydrate transport and metabolism

Pathways:
Carbohydrate degradation; Glycolysis (SMP0087222); Pyruvate from D-glyceraldehyde 3-phosphate: step 5/5

Associated metabolites:
Pyruvic acid; Phosphoenolpyruvic acid; Magnesium; Potassium; ADP